Automatic matches of the figure's words to Homo sapiens gene names (unchecked): TBK1, CGAS, IRF3, TNF, IRF9, STAT1, STAT2

Caption: Upon detection of pathogenic, cGAS synthesizes 2’3’-cGAMP from ATP and GTP. 2’3’-cGAMP binds STING in the endoplasmic reticulum and triggers ER-Golgi trafficking of STING. At the Golgi, STING recruits TBK1, which triggers phosphorylation of itself and STING. This activates the IRF3 and/or NF-κB, leading to the production of type I interferons and pro/anti-inflammatory cytokines. Interferons bind their cognate receptor to activate ISGs through the JAK-STAT pathway. Created in BioRender. Nelson, T. (2026) https://BioRender.com/7dwbe6o
Paper: STING agonists as antiviral agents. Tiffany S. Nelson, et al. FEBS Lett. 2026 Apr;600(8). PMC12831998, F1
Pathway figure: CGAS-STING pathway
